pentose phosphate pathway

Organism: Homo sapiens
Source: HumanCyc (Pathway Commons 12) PENTOSE-P-PWY

Steps in order:

Reaction 1: beta-D-glucose 6-phosphate + NADP+ → 6-phospho D-glucono-1,5-lactone + NADPH + H+
Reaction: NADP+ + beta-D-glucose 6-phosphate => NADPH + H+ + 6-phospho D-glucono-1,5-lactone
Location: cytosol
Catalyst: G6PD (EC 1.1.1.49)
Next: step 2

Reaction 2: 6-phospho D-glucono-1,5-lactone + H2O → 6-phospho D-gluconate + H+
Glucose-6-phosphate dehydrogenase; converts glucose-6-phosphate to gluconolactone 6-phosphate, activity requires NADPH, functions in the first step in the pentose phosphate pathway. Summary: There are 2 forms of glucose-6-phosphate dehydrogenase. G form is X-linked and H form, encoded by this gene, is autosomally linked. This H form shows activity with other hexose-6-phosphates, especially galactose-6-phosphate, whereas the G form is specific for glucose-6-phosphate. Both forms are present in most tissues, but H form is not found in red cells. (PMID 11125071)
Reaction: H2O + 6-phospho D-glucono-1,5-lactone => 6-phospho D-gluconate + H+
Location: cytosol
Catalyst: 6PGL (PGLS) | 6PGL (H6PD) [endoplasmic reticulum] (EC 3.1.1.31)
PMID: 10349511, 950237, 4169027, 7106784
Next: step 3, step 9

Reaction 3: 6-phospho D-gluconate + NAD(P)+ → D-ribulose 5-phosphate + CO2 + NAD(P)H
Reaction: 6-phospho D-gluconate + NAD(P)+ => NAD(P)H + D-ribulose 5-phosphate + CO2
Location: cytosol
Catalyst: 6-phosphogluconate dehydrogenase, decarboxylating (PGD) (EC 1.1.1.-)
Next: step 4, step 5

Reaction 4: D-ribulose 5-phosphate → D-xylulose 5-phosphate
Reaction: D-ribulose 5-phosphate => D-xylulose 5-phosphate
Location: cytosol
Catalyst: Ribulose-phosphate 3-epimerase (RPE) (EC 5.1.3.1)
Next: step 6

Reaction 5: D-ribulose 5-phosphate → D-ribose 5-phosphate
Reaction: D-ribulose 5-phosphate => D-ribose 5-phosphate
Location: cytosol
Catalyst: Ribose-5-phosphate isomerase (RPIA) [intracellular] (EC 5.3.1.6)
Next: step 6

Reaction 6: D-ribose 5-phosphate + D-xylulose 5-phosphate → D-sedoheptulose 7-phosphate + D-glyceraldehyde 3-phosphate
Reaction: D-ribose 5-phosphate + D-xylulose 5-phosphate => D-sedoheptulose 7-phosphate + D-glyceraldehyde 3-phosphate
Location: cytosol
Catalyst: TK 2 (TKTL1) | TK (TKT) | TK (TKTL2) (EC 2.2.1.1)
Next: step 7

Reaction 7: D-glyceraldehyde 3-phosphate + D-sedoheptulose 7-phosphate → D-fructose 6-phosphate + D-erythrose 4-phosphate
Reaction: D-sedoheptulose 7-phosphate + D-glyceraldehyde 3-phosphate => D-fructose 6-phosphate + D-erythrose 4-phosphate
Location: cytosol
Catalyst: Transaldolase (TALDO1) [cytoplasm] (EC 2.2.1.2)
Next: step 8

Reaction 8: D-erythrose 4-phosphate + D-xylulose 5-phosphate → D-fructose 6-phosphate + D-glyceraldehyde 3-phosphate
Reaction: D-erythrose 4-phosphate + D-xylulose 5-phosphate => D-glyceraldehyde 3-phosphate + D-fructose 6-phosphate
Location: cytosol
Catalyst: TK (TKT) | TK (TKTL2) | TK 2 (TKTL1) (EC 2.2.1.1)

Reaction 9: 6-phospho D-gluconate + NADP+ → D-ribulose 5-phosphate + CO2 + NADPH
Reaction: 6-phospho D-gluconate + NADP+ => NADPH + D-ribulose 5-phosphate + CO2
Location: cytosol
EC 1.1.1.44

Members (10): G6PD, H6PD, PGD, PGLS, RPE, RPIA, TALDO1, TKT, TKTL1, TKTL2